EC 3.2.1.21: beta-glucosidase (BRENDA) (part 22 of 32)
Reaction: Hydrolysis of terminal, non-reducing beta-D-glucosyl residues with release of beta-D-glucose

Protein in Pholiota adiposa: studied in [Jagtap 2013]
Natural substrates and products in Pholiota adiposa: cellobiose + H2O -> 2 beta-D-glucose [Jagtap 2013]
Substrates and products in Pholiota adiposa: 2-nitrophenyl beta-D-glucopyranoside + H2O -> 2-nitrophenol + beta-D-glucose [Jagtap 2013]; 4-nitrophenyl beta-cellobioside + H2O -> 4-nitrophenol + cellobiose [Jagtap 2013]; 4-nitrophenyl beta-D-glucopyranoside + H2O -> 4-nitrophenol + beta-D-glucose [Jagtap 2013]; cellopentaose + H2O -> ? [Jagtap 2013]; cellotetraose + H2O -> ? [Jagtap 2013]; cellotriose + H2O -> ? [Jagtap 2013]; no activity with caroxymethyl cellulose, xylan, Avicel, and laminarin, poor activity with 4-nitrophenyl-beta-D-galactopyranoside [Jagtap 2013]
Metals and ions in Pholiota adiposa: Cu2+ (strong inhibition at 5 mM) [Jagtap 2013]; Fe2+ (25% inhibition at 5 mM) [Jagtap 2013]; Hg2+ (strong inhibition at 5 mM) [Jagtap 2013]; Ca2+, Co2+, Mg2+, Mn2+, and Zn2+ have no inhibitory effects at 5 mM. Addition of beta-mercaptoethanol or cysteine does not significantly alter activity [Jagtap 2013]
Activators (+) in Pholiota adiposa: ethanol (at up to 15% v/v) [Jagtap 2013]; methanol (at up to 15% v/v) [Jagtap 2013]
KM in Pholiota adiposa: 5.6 mM for 4-nitrophenyl-beta-D-glucopyranoside (pH 5.0, 65°C) [Jagtap 2013]
kcat in Pholiota adiposa: 3460 s-1 for 4-nitrophenyl-beta-D-glucopyranoside (pH 5.0, 65°C) [Jagtap 2013]
Specific activity in Pholiota adiposa: 2088 µmol/min/mg (purified enzyme, substrate 4-nitrophenyl-beta-D-glucopyranoside, pH 5.0, 65°C) [Jagtap 2013]
Function in Pholiota adiposa: evolution (the enzyme belongs to the glycoside hydrolase family 3, GH3) [Jagtap 2013]
Localisation in Pholiota adiposa: extracellular (the enzyme is secreted) [Jagtap 2013]
Source tissue in Pholiota adiposa: mycelium [Jagtap 2013]
Post-translational modification in Pholiota adiposa: glycoprotein [Jagtap 2013]
Subunits in Pholiota adiposa: monomer (1 * 60000, SDS-PAGE) [Jagtap 2013]
Molecular weight in Pholiota adiposa: 59000 Da (gel filtration) [Jagtap 2013]; 60000 Da (1 * 60000, SDS-PAGE) [Jagtap 2013]
pH optimum in Pholiota adiposa: 5 [Jagtap 2013]
pH range in Pholiota adiposa: 3-7.5 (activity range, profile overview) [Jagtap 2013]
Temperature optimum in Pholiota adiposa: 65 °C [Jagtap 2013]
Temperature range in Pholiota adiposa: 40-70 °C (20% of maximal activity at 40°C, 80% at 70°C, profile overview) [Jagtap 2013]
pH stability in Pholiota adiposa: 2 (purified enzyme, 25°C, 24 h, over 20% activity remaining) [Jagtap 2013]; 3-6 (purified enzyme, 24 h, over 80% activity remaining) [Jagtap 2013]; 7 (purified enzyme, 25°C, 24 h, over 50% activity remaining) [Jagtap 2013]; 8 (purified enzyme, 25°C, 24 h, over 20% activity remaining) [Jagtap 2013]
Purification in Pholiota adiposa: native extracellular enzyme 130.3fold from culture supernatant by ultrafiltration, anion exchange chromatography and gel filtration to homogeneity [Jagtap 2013]
Names used in Pholiota adiposa: Bgl [Jagtap 2013]

Protein in Rattus sp.: studied in [Glew 1976]
Substrates and products in Rattus sp.: 4-methylumbelliferyl-alpha-L-arabinoside + H2O -> 4-methylumbelliferone + alpha-L-arabinose [Glew 1976]; 4-methylumbelliferyl-beta-D-galactopyranoside + H2O -> 4-methylumbelliferone + beta-D-galactopyranose [Glew 1976]; 4-methylumbelliferyl-beta-D-glucoside + H2O -> 4-methylumbelliferone + beta-D-glucose [Glew 1976]; 4-nitrophenyl beta-D-fucoside + H2O -> 4-nitrophenol + beta-D-fucose [Glew 1976]; 4-nitrophenyl beta-D-galactoside + H2O -> 4-nitrophenol + beta-D-galactose [Glew 1976]; 4-nitrophenyl beta-D-glucopyranoside + H2O -> 4-nitrophenol + D-glucopyranose [Glew 1976]; 4-nitrophenyl beta-D-xylopyranoside + H2O -> 4-nitrophenol + beta-D-xylose [Glew 1976]
Activators (+) in Rattus sp.: 2-mercaptoethanol (2fold enhanced activity) [Glew 1976]; L-cysteine (2.5fold enhanced activity at 10 mM) [Glew 1976]; Lubrol-WX (28% enhanced activity at 1%, w/v) [Glew 1976]; Tween-20 (53% enhanced activity at 1%, w/v) [Glew 1976]
Inhibitors (-) in Rattus sp.: 5,5'-dithiobis(2-nitrobenzoic acid) (nearly complete inhibition at 5 mM) [Glew 1976]; D-glucono-1,5-lactone (Ki: 0.61 mM) [Glew 1976]; deoxycholic acid (89% inhibition at 1%, w/v) [Glew 1976]; Digitonin (70% inhibition at 1%, w/v) [Glew 1976]; DTT (28% inhibition at 10 mM) [Glew 1976]; GSH (50% inhibition at 7 mM) [Glew 1976]; iodoacetic acid (strong inhibition at 5 mM) [Glew 1976]; lecithin (36% inhibition at 1%, w/v) [Glew 1976]; N-ethylmaleimide (nearly complete inhibition at 5 mM) [Glew 1976]; taurocholic acid (74% inhibition at 1%, w/v) [Glew 1976]
KM in Rattus sp.: 0.049 mM for 4-nitrophenyl-beta-D-glucopyranoside [Glew 1976]; 0.18 mM for 4-methylumbelliferyl-beta-D-galactopyranoside [Glew 1976]; 0.26 mM for 4-methylumbelliferyl-beta-D-glucopyranoside [Glew 1976]; 2.06 mM for 4-nitrophenyl-beta-D-glucopyranoside [Glew 1976]; 2.37 mM for 4-nitrophenyl-beta-D-galactopyranoside [Glew 1976]
Specific activity in Rattus sp.: 1917 µmol/min/mg [Glew 1976]
Localisation in Rattus sp.: cytosol [Glew 1976]
Source tissue in Rattus sp.: renal cortex [Glew 1976]
Subunits in Rattus sp.: monomer (1 * 50000-58000, SDS-PAGE) [Glew 1976]
Molecular weight in Rattus sp.: 50000-58000 Da (gel filtration) [Glew 1976]
pH optimum in Rattus sp.: 6-7 [Glew 1976]
Purification in Rattus sp.: to homogeneity, chromatography techniques [Glew 1976]

Protein in Thielaviopsis paradoxa: studied in [Lucas 2000]
Substrates and products in Thielaviopsis paradoxa: cellobiose + H2O -> 2 beta-D-glucose (89% of activity with p-nitrophenyl-beta-D-glucose) [Lucas 2000]; esculin + H2O -> beta-D-glucose + esculetin (87% of activity with p-nitrophenyl-beta-D-glucose) [Lucas 2000]; p-nitrophenyl-beta-D-cellobioside -> p-nitrophenyl-beta-D-glucopyranoside + beta-D-glucose (8% of activity with p-nitrophenyl-beta-D-glucose) [Lucas 2000]; p-nitrophenyl-beta-D-glucopyranoside + H2O -> p-nitrophenol + beta-D-glucose [Lucas 2000]; p-nitrophenyl-beta-D-glucosamine -> p-nitrophenyl-beta-D-glucopyranoside + beta-D-glucosamine (27% of activity with p-nitrophenyl-beta-D-glucose) [Lucas 2000]
Activators (+) in Thielaviopsis paradoxa: acetonitrile (20%, 176% activation) [Lucas 2000]; dimethyl sulfoxide (20%, 92% activation) [Lucas 2000]; ethanol (20%, 197% activation) [Lucas 2000]; ethyl acetate (20%, 171% activation) [Lucas 2000]; methanol (20%, 168% activation) [Lucas 2000]
Inhibitors (-) in Thielaviopsis paradoxa: AgNO3 (10 mM, 84% inhibition) [Lucas 2000]; D-delta-gluconolactone (complete inhibition) [Lucas 2000]; D-glucose [Lucas 2000]; HgCl2 (1 mM, 24% inhibition, 10 mM, 99% inhibition) [Lucas 2000]; Sodium dodecyl sulfate (0.1%, 22% inhibition) [Lucas 2000]; Tween 80 (0.1%, 40% inhibition) [Lucas 2000]
Ki in Thielaviopsis paradoxa: 11.02 mM for D-glucose (40°C, pH 5.0) [Lucas 2000]
KM in Thielaviopsis paradoxa: 0.52 mM for p-nitrophenyl-beta-D-glucopyranoside (40°C, pH 5.0) [Lucas 2000]; 0.58 mM for cellobiose (40°C, pH 5.0) [Lucas 2000]
Localisation in Thielaviopsis paradoxa: extracellular [Lucas 2000]
Subunits in Thielaviopsis paradoxa: monomer (1 * 167000, SDS-PAGE) [Lucas 2000]
Molecular weight in Thielaviopsis paradoxa: 167000 Da (1 * 167000, SDS-PAGE) [Lucas 2000]; 170000 Da (gel filtration) [Lucas 2000]
pH optimum in Thielaviopsis paradoxa: 4-5 [Lucas 2000]
pH range in Thielaviopsis paradoxa: 3-9 (approx. 60% of maximal activity at pH 3.0, approx. 5% of maximal activity at pH 9.0) [Lucas 2000]
Temperature optimum in Thielaviopsis paradoxa: 45 °C [Lucas 2000]
Temperature range in Thielaviopsis paradoxa: 10-60 °C (approx. 20% of maximal activity at 10°C and 60°C, respecttively) [Lucas 2000]
pH stability in Thielaviopsis paradoxa: 3-5 (approx. 80% loss of activity after 1 h at pH 3.0 and 28°C) [Lucas 2000]; 6-9 (no loss of activity after 1 h at 28°C) [Lucas 2000]
Thermal stability in Thielaviopsis paradoxa: 4-40 °C (no loss of activity after 30 min) [Lucas 2000]; 50 °C (approx. 55 loss of activity after 30 min) [Lucas 2000]; 60 °C (approx. 80% loss of activity after 30 min) [Lucas 2000]
Purification in Thielaviopsis paradoxa: DEAE A-50, Sephacryl S-200, Mono Q, TSK DEAE-5PW, Superose 12 [Lucas 2000]

Protein in Schwanniomyces vanrijiae: studied in [Belancic 2003]
Substrates and products in Schwanniomyces vanrijiae: benzyl-beta-D-glucopyranoside + H2O -> benzyl alcohol + beta-D-glucose [Belancic 2003]; cellobiose + H2O -> 2 beta-D-glucose [Belancic 2003]; geranyl-beta-D-glucopyranoside + H2O -> geraniol + beta-D-glucose [Belancic 2003]; linalool-beta-D-glucopyranoside + H2O -> linalool + beta-D-glucose [Belancic 2003]; nerol-beta-D-glucopyranoside + H2O -> nerol + beta-D-glucose [Belancic 2003]; p-nitrophenyl-beta-D-glucopyranoside + H2O -> p-nitrophenol + beta-D-glucose [Belancic 2003]
Inhibitors (-) in Schwanniomyces vanrijiae: Cu2+ (48% inhibition) [Belancic 2003]; D-glucono-delta-lactone [Belancic 2003]; D-glucose [Belancic 2003]; ethanol (10-15%, 20-40% inhibition, complete inhibition above 30%) [Belancic 2003]; Sodium dodecyl sulfate (0.4%, complete inhibition) [Belancic 2003]
Ki in Schwanniomyces vanrijiae: 5 mM for D-glucono-delta-lactone (40°C, pH 5.0) [Belancic 2003]; 439 mM for D-glucose (40°C, pH 5.0) [Belancic 2003]
KM in Schwanniomyces vanrijiae: 0.77 mM for p-nitro-phenyl-beta-D-glucopyranoside (40°C, pH 5.0) [Belancic 2003]; 1.07 mM for geranyl-beta-D-glucopyranoside (40°C, pH 5.0) [Belancic 2003]; 57.9 mM for cellobiose (40°C, pH 5.0) [Belancic 2003]
Specific activity in Schwanniomyces vanrijiae: 1278 µmol/min/mg [Belancic 2003]
Post-translational modification in Schwanniomyces vanrijiae: glycoprotein [Belancic 2003]
Subunits in Schwanniomyces vanrijiae: x * 100000, SDS-PAGE [Belancic 2003]
Molecular weight in Schwanniomyces vanrijiae: 100000 Da (x * 100000, SDS-PAGE) [Belancic 2003]
pH optimum in Schwanniomyces vanrijiae: 5 [Belancic 2003]
Temperature optimum in Schwanniomyces vanrijiae: 40 °C [Belancic 2003]
Temperature range in Schwanniomyces vanrijiae: 20-60 °C (approx. 40% of maximal activity at 20°C, approx. 205 of maximal activity at 60°C) [Belancic 2003]
pI in Schwanniomyces vanrijiae: 3 (chromatofocusing, narrow-range isoelectric focusing) [Belancic 2003]
pH stability in Schwanniomyces vanrijiae: 3.15 (approx. 80% loss of activity after 24 h) [Belancic 2003]; 4-5.5 (approx. 50% loss of activity after 24 h) [Belancic 2003]; 7 (approx. 40% loss of activity after 24 h) [Belancic 2003]
Thermal stability in Schwanniomyces vanrijiae: 45 °C (no loss of activity after 1 h) [Belancic 2003]; 50 °C (approx. 40% loss of activity after 1 h) [Belancic 2003]; 60 °C (approx. 60% loss of activity after 1 h) [Belancic 2003]; 70 °C (complete loss of activity after 1 h) [Belancic 2003]
Purification in Schwanniomyces vanrijiae: ultrafiltration, Ultrogel, DEAE-Sepharose, chromatofocusing [Belancic 2003]
Names used in Schwanniomyces vanrijiae: DV-BG [Belancic 2003]

Protein in Avena sativa: type I enzyme [Kim 2005]; studied in [Kwak 2009]
Natural substrates and products in Avena sativa: avenacoside + H2O -> C26-desgluco-avenacosides + beta-D-glucose (the enzyme hydrolyzes the avenacosides to combat fungal attack) [Kim 2005]; genistin + H2O -> ? [Kim 2005]
Substrates and products in Avena sativa: 4-nitrophenyl beta-D-glucopyranoside + H2O -> 4-nitrophenol + beta-D-glucose [Kim 2005]; avenacoside + H2O -> C26-desgluco-avenacosides + beta-D-glucose [Kim 2005]; 4-nitrophenyl beta-D-glucopyranoside + H2O -> 4-nitrophenol + D-glucose [Kwak 2009]; avenacoside + H2O -> C26-desgluco-avenacosides + D-glucose [Kwak 2009]
Inhibitors (-) in Avena sativa: glucono(1-5)lactone [Kim 2005]
KM in Avena sativa: kinetics of multimers of different size, overview, effects of active site modifcation by N-(dimethylaminopropyl)-N'-ethylcarbodiimide hydrochloride on kinetics, overview [Kim 2005]; 0.063 mM for avenacoside (pH 6.8, 30°C, hexameric enzyme form) [Kim 2005]; 2.3 mM for 4-nitrophenyl beta-D-glucopyranoside (pH 6.8, 30°C, hexameric enzyme form) [Kim 2005]; 0.017 mM for avenacoside (pH 6.8, isoform AsGlu1) [Kwak 2009]; 0.037 mM for avenacoside (pH 6.8, isoform AsGlu2 mutant E495K) [Kwak 2009]; 0.056 mM for avenacoside (pH 6.8, isoform AsGlu2) [Kwak 2009]; 4.13 mM for 4-nitrophenyl-beta-D-glucopyranoside (pH 6.8, isoform AsGlu1) [Kwak 2009]; 5.21 mM for 4-nitrophenyl-beta-D-glucopyranoside (pH 6.8, isoform AsGlu2 mutant E495K) [Kwak 2009]; 10.34 mM for 4-nitrophenyl-beta-D-glucopyranoside (pH 6.8, isoform AsGlu2) [Kwak 2009]
kcat in Avena sativa: 3.9 s-1 for 4-nitrophenyl beta-D-glucopyranoside (pH 6.8, 30°C, hexameric enzyme form) [Kim 2005]; 29 s-1 for avenacoside (pH 6.8, 30°C, hexameric enzyme form) [Kim 2005]; 1 s-1 for 4-nitrophenyl-beta-D-glucopyranoside (pH 6.8, isoform AsGlu2 mutant E495K) [Kwak 2009]; 1.2 s-1 for 4-nitrophenyl-beta-D-glucopyranoside (pH 6.8, isoform AsGlu1) [Kwak 2009]; 2 s-1 for 4-nitrophenyl-beta-D-glucopyranoside (pH 6.8, isoform AsGlu2) [Kwak 2009]; 4.75 s-1 for avenacoside (pH 6.8, isoform AsGlu2 mutant E495K) [Kwak 2009]; 402 s-1 for avenacoside (pH 6.8, isoform AsGlu1) [Kwak 2009]; 443 s-1 for avenacoside (pH 6.8, isoform AsGlu2) [Kwak 2009]
Localisation in Avena sativa: plastid [Kim 2005]; plastid (enzyme beta-glucosidase exists as a long fibrillar structure of isoform AsGlu1 homomultimer, i.e. type I and heteromultimer of isoforms AsGlu1 and AsGlu2, i.e. type II) [Kwak 2009]
Source tissue in Avena sativa: seedling (etiolated) [Kim 2005]
Variants in Avena sativa: E495L (isoform AsGlu2. Mutation assembles the AsGlu2 into fibrillar homomultimers. The mutant AsGlu2 homomultimer is highly stable and has relatively faster electric mobility in native gel than the AsGlu1 homomultimer. Multimerization increases enzyme affinity to substrates) [Kwak 2009]; swapping analysis of isoforms AsGlu1 and AsGlu2 shows that the C-terminal segment of AsGlu1 is critical for fibrillar multimerization [Kwak 2009]
Subunits in Avena sativa: quarternary structure analysis, structure and kinetics of multimers of different size, overview [Kim 2005]
pH optimum in Avena sativa: 6.8 (assay at) [Kim 2005]
Temperature optimum in Avena sativa: 30 °C (assay at) [Kim 2005]

Protein in Daldinia eschscholtzii: a wood-decaying fungus, collected from a dead mango tree [Karnchanatat 2007]; studied in [Sorensen 2013]
Substrates and products in Daldinia eschscholtzii: 4-nitrophenyl beta-D-glucopyranoside + H2O -> 4-nitrophenol + beta-D-glucose [Karnchanatat 2007]; cellobiose + H2O -> 2 beta-D-glucose [Karnchanatat 2007, Sorensen 2013]; gentiobiose + H2O -> 2 beta-D-glucose [Karnchanatat 2007]; laminaribiose + H2O -> 2 beta-D-glucose [Karnchanatat 2007]; substrate specificity, overview, the enzyme catalyzes the hydrolysis of beta-glucosidic linkages, such as those in alkyl- or aryl-beta-glucosides as well as diglucosides and oligosaccharides, no activity with lactose, sucrose, Avicel, or 2-nitrophenyl-beta-D-galactopyranoside [Karnchanatat 2007]; sophorose + H2O -> 2 beta-D-glucose [Karnchanatat 2007]; 4-nitrophenyl beta-D-glucopyranoside + H2O -> 4-nitrophenol + D-glucopyranose [Sorensen 2013]
Metals and ions in Daldinia eschscholtzii: Ca2+ (activates slightly) [Karnchanatat 2007]; Mg2+ (activates 22% at 1 mM) [Karnchanatat 2007]; Mn2+ (activates 18% at 1 mM) [Karnchanatat 2007]; not affected by Co2+ [Karnchanatat 2007]
Activators (+) in Daldinia eschscholtzii: EDTA (slight activation) [Karnchanatat 2007]; poor activation by glycerol, dimethyl sulfoxide, and dithiothreitol [Karnchanatat 2007]
Inhibitors (-) in Daldinia eschscholtzii: D-glucose (competitive inhibition) [Karnchanatat 2007]; Hg2+ (93% inhibition at 1 mM) [Karnchanatat 2007]; D-glucose [Sorensen 2013]
Ki in Daldinia eschscholtzii: 0.79 mM for D-glucose (pH 5.0, 50°C) [Karnchanatat 2007]; 0.79 mM for D-glucose (pH and temperature not specified in the publication) [Sorensen 2013]
KM in Daldinia eschscholtzii: 1.5-2 mM for 4-nitrophenyl-beta-D-glucopyranoside (pH 5.0, 50°C) [Karnchanatat 2007]; 1.5-2 mM for 4-nitrophenyl beta-D-glucopyranoside (pH and temperature not specified in the publication) [Sorensen 2013]
Specific activity in Daldinia eschscholtzii: 77.86 µmol/min/mg (purified enzyme, substrate 4-nitrophenyl-beta-D-glucopyranoside) [Karnchanatat 2007]
Localisation in Daldinia eschscholtzii: extracellular [Karnchanatat 2007]
Source tissue in Daldinia eschscholtzii: cell culture (growth on 1.0% w/v carboxymethyl-cellulose) [Karnchanatat 2007]
Subunits in Daldinia eschscholtzii: monomer (1 * 64200, SDS-PAGE) [Karnchanatat 2007]
Molecular weight in Daldinia eschscholtzii: 64200 Da (1 * 64200, SDS-PAGE) [Karnchanatat 2007]
pH optimum in Daldinia eschscholtzii: 5 [Karnchanatat 2007, Sorensen 2013]
pH range in Daldinia eschscholtzii: 4-8 (pH profile) [Karnchanatat 2007]
Temperature optimum in Daldinia eschscholtzii: 50 °C [Karnchanatat 2007, Sorensen 2013]
Temperature range in Daldinia eschscholtzii: 30-65 °C (temperature profile) [Karnchanatat 2007]
pI in Daldinia eschscholtzii: 8.55 (isoelectric focusing) [Karnchanatat 2007]
Thermal stability in Daldinia eschscholtzii: 50 °C (purified enzyme, stable up to, pH 5.0) [Karnchanatat 2007]
Purification in Daldinia eschscholtzii: native enzyme 50fold from culture filtrate by ammonium sulfate precipitation, cation-exchange and hydrophobic interaction chromatography, and gel filtration [Karnchanatat 2007]

Protein in Fomitopsis palustris: growth on 2% microcrystalline cellulose [Yoon 2008]; studied in [Sorensen 2013, Singhania 2013]
Natural substrates and products in Fomitopsis palustris: cellobiose + H2O -> 2 beta-D-glucose [Singhania 2013]
Substrates and products in Fomitopsis palustris: 4-nitrophenyl beta-D-glucopyranoside + H2O -> 4-nitrophenol + D-glucose [Yoon 2008]; cellobiose + H2O -> 2 D-glucose [Yoon 2008]; very little or no activity against 4-nitrophenyl-beta-lactoside, 4-nitrophenyl-beta-xyloside, 4-nitrophenyl-alpha-arabinofuranoside, xylan, and carboxymethyl cellulose [Yoon 2008]; 4-nitrophenyl beta-D-glucopyranoside + H2O -> 4-nitrophenol + D-glucopyranose [Sorensen 2013, Singhania 2013]; cellobiose + H2O -> 2 beta-D-glucose [Sorensen 2013]
Inhibitors (-) in Fomitopsis palustris: D-gluconolactone [Yoon 2008]; D-glucose [Yoon 2008, Sorensen 2013]
Ki in Fomitopsis palustris: 0.008 mM for D-gluconolactone (pH 5.0, 50°C) [Yoon 2008]; 0.35 mM for D-glucose (pH 5.0, 50°C) [Yoon 2008]; 0.35 mM for D-glucose (pH and temperature not specified in the publication) [Sorensen 2013]
KM in Fomitopsis palustris: 0.117 mM for 4-nitrophenyl-beta-D-glucopyranoside (pH 5.0, 50°C) [Yoon 2008]; 4.81 mM for cellobiose (pH 5.0, 50°C) [Yoon 2008]; 0.117 mM for 4-nitrophenyl beta-D-glucopyranoside (pH and temperature not specified in the publication) [Sorensen 2013]; 4.81 mM for cellobiose (pH and temperature not specified in the publication) [Sorensen 2013]; 0.706 mM for 4-nitrophenyl beta-D-glucopyranoside (isoform BGL1, pH not specified in the publication, at 55°C) [Singhania 2013]; 0.706 mM for 4-nitrophenyl beta-D-glucopyranoside (isoform BGL2, pH not specified in the publication, at 55°C) [Singhania 2013]
kcat in Fomitopsis palustris: 101.8 s-1 for cellobiose [Yoon 2008]; 721 s-1 for 4-nitrophenyl-beta-D-glucopyranoside [Yoon 2008]
Specific activity in Fomitopsis palustris: 191 µmol/min/mg (pH 5.0, 50°C) [Yoon 2008]
Subunits in Fomitopsis palustris: x * 138000, SDS-PAGE [Yoon 2008]
Molecular weight in Fomitopsis palustris: 138000 Da (x * 138000, SDS-PAGE) [Yoon 2008]
pH optimum in Fomitopsis palustris: 4.5 [Yoon 2008, Sorensen 2013]
Temperature optimum in Fomitopsis palustris: 70 °C [Yoon 2008, Sorensen 2013]; 55 °C [Singhania 2013]
Thermal stability in Fomitopsis palustris: 55 °C (half-life 97 h) [Yoon 2008]; 65 °C (hlaf-life 15 h) [Yoon 2008]
Purification in Fomitopsis palustris: after growth on 2% microcrystalline cellulose [Yoon 2008]
Application in Fomitopsis palustris: industry (beta-glucosidase is a key enzyme involved in sugar-enzyme platform for fuel ethanol production from lignocellulosic biomass) [Singhania 2013]
Names used in Fomitopsis palustris: beta-D-glucoside glucohydrolase [Singhania 2013]; BGL1 (isoform) [Singhania 2013]; Bgl2 (isoform) [Singhania 2013]

Protein in Trichocladium griseum: studied in [Hayashida 1988]; var. thermoidea [Filho 1996]
Natural substrates and products in Trichocladium griseum: 4-O-beta-D-glucopyranosyl-D-glucose + H2O -> beta-D-glucose + D-glucose (cellobiose) [Hayashida 1988]
Substrates and products in Trichocladium griseum: (2-hydroxymethylphenyl)-beta-D-glucopyranoside + H2O -> 2-hydroxymethylphenol + beta-D-glucose (salicin) [Hayashida 1988]; 4-nitrophenyl beta-D-glucopyranoside + H2O -> 4-nitrophenol + D-glucopyranose [Hayashida 1988, Filho 1996]; cellobiose + H2O -> 2 D-glucose [Filho 1996]
Inhibitors (-) in Trichocladium griseum: Cu2+ (55% of original activity inhibitited) [Hayashida 1988]; Cu2+ [Filho 1996]; D-gluconic acid lactone [Filho 1996]; D-glucose [Filho 1996]; Hg2+ [Filho 1996]; Mn2+ [Filho 1996]
Ki in Trichocladium griseum: 0.6 mM for D-glucose (pH and temperature not specified in the publication) [Filho 1996]
KM in Trichocladium griseum: 0.316 mM for 4-nitrophenyl beta-D-glucopyranoside (pH and temperature not specified in the publication) [Filho 1996]
Specific activity in Trichocladium griseum: 266.9 µmol/min/mg [Hayashida 1988]
Localisation in Trichocladium griseum: extracellular [Hayashida 1988]
Source tissue in Trichocladium griseum: cell culture [Hayashida 1988]
Post-translational modification in Trichocladium griseum: glycoprotein [Hayashida 1988]
Subunits in Trichocladium griseum: dimer (2 * 82000, SDS-PAGE) [Filho 1996]
Molecular weight in Trichocladium griseum: 82000 Da (2 * 82000, SDS-PAGE) [Filho 1996]; 156000 Da (gel filtration) [Filho 1996]
pH optimum in Trichocladium griseum: 5 [Hayashida 1988]; 4-4.5 [Filho 1996]
Temperature optimum in Trichocladium griseum: 50 °C [Hayashida 1988]; 60 °C [Filho 1996]
pH stability in Trichocladium griseum: 4-8 (stable within) [Hayashida 1988]
Thermal stability in Trichocladium griseum: 60 °C (stable for 5 min) [Hayashida 1988]; 60 °C (1 h, stable) [Filho 1996]; 65 °C (half-life: 15 min) [Filho 1996]
Stability in Trichocladium griseum: stable in the presence of urea [Hayashida 1988]
Storage in Trichocladium griseum: 0-4°C, 0.05 M acetate buffer, pH 5.0, 2 weeks [Hayashida 1988]
Organic solvents in Trichocladium griseum: dimethyl sulfoxide (significantly resistant even at high concentrations) [Hayashida 1988]; Ethanol (significantly resistant even at high concentrations) [Hayashida 1988]

Protein in Thermoclostridium stercorarium: studied in [Bronnenmeier 1988]
Natural substrates and products in Thermoclostridium stercorarium: 3-O-beta-D-glucopyranosyl-D-glucopyranose + H2O -> beta-D-glucose + D-glucose (laminaribiose) [Bronnenmeier 1988]; 4-O-beta-D-glucopyranosyl-D-glucose + H2O -> beta-D-glucose + D-glucose (cellobiose) [Bronnenmeier 1988]; cellulose + H2O -> beta-D-glucose + ? (cellulose MN 300) [Bronnenmeier 1988]
Substrates and products in Thermoclostridium stercorarium: (2-hydroxymethylphenyl)-beta-D-glucopyranoside + H2O -> 2-hydroxymethylphenol + beta-D-glucose (salicin) [Bronnenmeier 1988]; (4-hydroxyphenyl)-beta-D-glucopyranoside + H2O -> 4-hydroxyphenol + beta-D-glucopyranose (arbutin) [Bronnenmeier 1988]; 4-methylumbelliferyl-beta-D-glucoside + H2O -> 4-methylumbelliferone + beta-D-glucose [Bronnenmeier 1988]; 4-nitrophenyl beta-D-glucopyranoside + H2O -> 4-nitrophenol + D-glucopyranose (quite specific for beta-1,4-linkages) [Bronnenmeier 1988]; 4-nitrophenyl beta-D-xylopyranoside + H2O -> 4-nitrophenol + beta-D-xylose (low activity) [Bronnenmeier 1988]; Avicel + H2O -> beta-D-glucose + ? (acid-swollen, low activity) [Bronnenmeier 1988]; cellobiose + H2O -> 2 beta-D-glucose [Bronnenmeier 1988]
Metals and ions in Thermoclostridium stercorarium: Ca2+ (stimulation at 10 mM) [Bronnenmeier 1988]; Mg2+ (stimulation at 10 mM) [Bronnenmeier 1988]
Activators (+) in Thermoclostridium stercorarium: dithiothreitol (stimulation at 10 mM) [Bronnenmeier 1988]
Inhibitors (-) in Thermoclostridium stercorarium: Hg2+ (strong inhibition at 1 mM) [Bronnenmeier 1988]; p-hydroxymercuribenzoate (strong inhibition at 1 mM) [Bronnenmeier 1988]; SDS (complete inhibition at 0.05%, w/v) [Bronnenmeier 1988]
KM in Thermoclostridium stercorarium: 0.8 mM for 4-nitrophenyl-beta-D-glucopyranoside [Bronnenmeier 1988]; 33 mM for cellobiose [Bronnenmeier 1988]
Specific activity in Thermoclostridium stercorarium: 31.6 µmol/min/mg (extracellular beta-glucosidase) [Bronnenmeier 1988]
Localisation in Thermoclostridium stercorarium: extracellular [Bronnenmeier 1988]; periplasm [Bronnenmeier 1988]
Source tissue in Thermoclostridium stercorarium: cell culture (two forms, one membrane-bound, one extracellular) [Bronnenmeier 1988]
Subunits in Thermoclostridium stercorarium: monomer (1 * 85000, SDS-PAGE) [Bronnenmeier 1988]
Molecular weight in Thermoclostridium stercorarium: 85000 Da (1 * 85000, SDS-PAGE) [Bronnenmeier 1988]; 85000-105000 Da (gel filtration, SDS-PAGE) [Bronnenmeier 1988]
pH optimum in Thermoclostridium stercorarium: 5.5 [Bronnenmeier 1988]
pH range in Thermoclostridium stercorarium: 5-7 (optimal activity within) [Bronnenmeier 1988]
Temperature optimum in Thermoclostridium stercorarium: 65 °C [Bronnenmeier 1988]
Thermal stability in Thermoclostridium stercorarium: 75 °C (sharp decline of activity above, increase thermostability by addition of DTT and/or divalent cations) [Bronnenmeier 1988]
Stability in Thermoclostridium stercorarium: stabilizing effect by divalent cations [Bronnenmeier 1988]
Oxidation stability in Thermoclostridium stercorarium: addition of DTT increases thermostability [Bronnenmeier 1988]
Purification in Thermoclostridium stercorarium: to homogeneity, extracellular form, 2step chromatography [Bronnenmeier 1988]

Protein in Kluyveromyces marxianus: studied in [Leclerc 1987]; P07337 [Yoshida 2009]
Natural substrates and products in Kluyveromyces marxianus: 4-O-beta-D-glucopyranosyl-D-glucose + H2O -> beta-D-glucose + D-glucose (cellobiose) [Leclerc 1987]
Substrates and products in Kluyveromyces marxianus: (2-hydroxymethylphenyl)-beta-D-glucopyranoside + H2O -> 2-hydroxymethylphenol + beta-D-glucose (low activity) [Leclerc 1987]; (2-hydroxymethylphenyl)-beta-D-glucopyranoside + H2O -> 2-hydroxymethylphenol + beta-D-glucose (salicin) [Leclerc 1987]; (4-hydroxyphenyl)-beta-D-glucopyranoside + H2O -> 4-hydroxyphenol + beta-D-glucopyranose (arbutin) [Leclerc 1987]; 4-nitrophenyl beta-D-glucopyranoside + H2O -> 4-nitrophenol + D-glucopyranose [Leclerc 1987]; cellobiose + H2O -> 2 beta-D-glucose [Leclerc 1987]; methyl-beta-D-glucoside + H2O -> beta-D-glucose + methanol [Leclerc 1987]
Activators (+) in Kluyveromyces marxianus: ethanol (activation up to 3 mM, above inactivation) [Leclerc 1987]
Inhibitors (-) in Kluyveromyces marxianus: beta-D-glucose (competitive inhibition, Ki: 1.6 mM) [Leclerc 1987]; Hg2+ (strong inhibition at 10 mM) [Leclerc 1987]; Ni2+ (strong inhibition at 10 mM) [Leclerc 1987]; Pb2+ (strong inhibition at 10 mM) [Leclerc 1987]
KM in Kluyveromyces marxianus: 0.27 mM for 4-nitrophenyl-beta-D-glucopyranoside [Leclerc 1987]; 1.4 mM for Salicin [Leclerc 1987]; 5 mM for arbutin [Leclerc 1987]; 33 mM for methyl-beta-D-glucoside [Leclerc 1987]; 64 mM for cellobiose [Leclerc 1987]
Specific activity in Kluyveromyces marxianus: 7.86 µmol/min/mg (native enzyme) [Leclerc 1987]; 64.4 µmol/min/mg (recombinant enzyme) [Leclerc 1987]
Source tissue in Kluyveromyces marxianus: cell culture [Leclerc 1987]
Subunits in Kluyveromyces marxianus: tetramer (4 * 90000, SDS-PAGE) [Leclerc 1987]
Molecular weight in Kluyveromyces marxianus: 90000 Da (4 * 90000, SDS-PAGE) [Leclerc 1987]; 320000 Da (gel filtration, recombinant and native enzyme) [Leclerc 1987]
pH optimum in Kluyveromyces marxianus: 5.8 [Leclerc 1987]
Temperature optimum in Kluyveromyces marxianus: 55 °C [Leclerc 1987]
Crystal structure in Kluyveromyces marxianus: hanging drop vapor diffusion method, using 0.04 M potassium dihydrogen phosphate pH 5.1, 16% (w/v) PEG 8000, and 20% (v/v) glycerol, at 20°C [Yoshida 2009]
Cloning in Kluyveromyces marxianus: expression in Saccharomyces cerevisiae [Leclerc 1987]; expressed in Escherichia coli B834 (DE3) cells [Yoshida 2009]
Purification in Kluyveromyces marxianus: to homogeneity, native and recombinant enzyme [Leclerc 1987]; ammonium sulfate precipitation, butyl Sepharose column chromatography, Mono Q column chromatography, and Superdex 200 gel filtration [Yoshida 2009]
Names used in Kluyveromyces marxianus: BglI [Yoshida 2009]

References:
[Hayashida 1988] Hayashida, S.; Ohta, K.; Mo, K. Cellulases of Humicola insolens and Humicola grisea (1988), Methods Enzymol., 160, 323-332.
[Bronnenmeier 1988] Bronnenmeier, K.; Staudenbauer, W.L. Purification and properties of an extracellular beta-glucosidase from the cellulolytic thermophile Clostridium stercorarium (1988), Appl. Microbiol. Biotechnol., 28, 380-386.
[Leclerc 1987] Leclerc, M.; Chemardin, P.; Arnaud, A.; Ratomahenina, R.; Galzy, P.; Gerbaud, C.; Raynal, A.; Guerineau, M. Comparison of the properties of the purified beta-glucosidase from the transformed strain of Saccharomyces cerevisiae TYKF2 with that of the donor strain Kluyveromyces fragilis Y610 (1987), Biotechnol. Appl. Biochem., 9, 410-422.
[Glew 1976] Glew, R.H.; Peters, S.P.; Christopher, A.R. Isolation and characterization of beta-glucosidase from the cytosol of rat kidney cortex (1976), Biochim. Biophys. Acta, 422, 179-199.
[Lucas 2000] Lucas, R.; Robles, A.; Alvarez de Cienfuegos, G.; Galvez, A. Beta-glucosidase from Chalara paradoxa CH32: purification and properties (2000), J. Agric. Food Chem., 48, 3698-3703.
[Belancic 2003] Belancic, A.; Gunata, Z.; Vallier, M.J.; Agosin, E. Beta-glucosidase from the grape native yeast Debaryomyces vanrijiae: purification, characterization, and its effect on monoterpene content of a Muscat grape juice (2003), J. Agric. Food Chem., 51, 1453-1459.
[Kim 2005] Kim, S.Y.; Kim, Y.W.; Hegerl, R.; Cyrklaff, M.; Kim, I.S. Novel type of enzyme multimerization enhances substrate affinity of oat beta-glucosidase (2005), J. Struct. Biol., 150, 1-10.
[Karnchanatat 2007] Karnchanatat, A.; Petsom, A.; Sangvanich, P.; Piaphukiew, J.; Whalley, A.J.; Reynolds, C.D.; Sihanonth, P. Purification and biochemical characterization of an extracellular beta-glucosidase from the wood-decaying fungus Daldinia eschscholzii (Ehrenb.:Fr.) Rehm (2007), FEMS Microbiol. Lett., 270, 162-170.
[Kwak 2009] Kwak, S.N.; Kim, S.Y.; Choi, S.R.; Kim, I.S. Assembly and function of AsGlu2 fibrillar multimer of oat beta-glucosidase (2009), Biochim. Biophys. Acta, 1794, 526-531.
[Yoon 2008] Yoon, J.J.; Kim, K.Y.; Cha, C.J. Purification and characterization of thermostable beta-glucosidase from the brown-rot basidiomycete Fomitopsis palustris grown on microcrystalline cellulose (2008), J. Microbiol., 46, 51-55.
[Yoshida 2009] Yoshida, E.; Hidaka, M.; Fushinobu, S.; Koyanagi, T.; Minami, H.; Tamaki, H.; Kitaoka, M.; Katayama, T.; Kumagai, H. Purification, crystallization and preliminary X-ray analysis of beta-glucosidase from Kluyveromyces marxianus NBRC1777 (2009), Acta Crystallogr. Sect. F, 65, 1190-1192.
[Sorensen 2013] Sorensen, A.; Luebeck, M.; Luebeck, P.S.; Ahring, B.K. Fungal beta-glucosidases: a bottleneck in industrial use of lignocellulosic materials (2013), Biomolecules, 3, 612-631.
[Singhania 2013] Singhania, R.R.; Patel, A.K.; Sukumaran, R.K.; Larroche, C.; Pandey, A. Role and significance of beta-glucosidases in the hydrolysis of cellulose for bioethanol production (2013), Biores. Technol., 127, 500-507.
[Jagtap 2013] Jagtap, S.; Dhiman, S.; Kim, T.; Li, J.; Chan Kang, Y.; Lee, J. Characterization of a beta-1,4-glucosidase from a newly isolated strain of Pholiota adiposa and its application to the hydrolysis of biomass (2013), Biomass Bioenergy, 54, 181-190.
[Filho 1996] Filho, E. X. F. Purification and characterization of a beta-glucosidase from solid-state cultures of Humicola grisea var. thermoidea (1996), Can. J. Microbiol., 42, 1-5.